Type: peptide

Targets:
1. Angiotensin-converting enzyme 2 [ACE2] (inhibitor, inhibition; pKi 8.6; human; PMID 12606557)
2. Angiotensin-converting enzyme 2 [Ace2] (inhibitor, inhibition; pKi 5.9; mouse; PMID 26851370)

Ligand: DX600